Relations of Homo sapiens NADP(3-) in HumanCyc, through Pathway Commons
Pathway Commons derived these pairs by rule from the database's reactions. Any PMIDs belong to those reactions, and may not test the pair.

NADP(3-) is produced from NADPH(4-) [PMID 2005110, 8616157, 10673423, 31462775, 34155914].
NADP(3-) is used to produce 2'-phospho-cyclic ADP-ribose(3-); hydrogenphosphate; nicotinamide [PMID 8382685, 8394137].
NADP(3-) reacts with water [PMID 8382685, 8394137].